# Immortality
Type: phenotype
Organism: Homo sapiens
Identifier: SIGNOR-PH47

Curated causal relations that act on it:
1. TERT (Telomerase reverse transcriptase) up-regulates Immortality (phenotype) (indirect).
  Evidence (PMID 11327115): Telomerase is tightly repressed in the vast majority of normal human somatic cells but becomes activated during cellular immortalization and in cancers
2. ATRX (Chromatin remodeler ATRX) down-regulates Immortality (phenotype) (indirect).
  Evidence (PMID 26428317; Homo sapiens, pancreatic cancer cell): Telomere length must be maintained for the immortalization of malignant cells […] alternative lengthening of telomeres status was perfectly correlated with the loss of expression of either α-thalassemia/mental retardation syndrome X-linked (ATRX) or death domain-associated (DAXX) protein in pancreatic neuroendocrine tumors
3. CDKN2A (Cyclin-dependent kinase inhibitor 2A) down-regulates Immortality (phenotype) (indirect).
  Evidence (PMID 10648628; Homo sapiens): Human keratinocytes that express hTERT and also bypass a p16(INK4a)-enforced mechanism that limits life span become immortal yet retain normal growth and differentiation characteristics
4. DAXX (Death domain-associated protein 6) down-regulates Immortality (phenotype) (indirect).
  Evidence (PMID 26428317; Homo sapiens, pancreatic cancer cell): Telomere length must be maintained for the immortalization of malignant cells […] alternative lengthening of telomeres status was perfectly correlated with the loss of expression of either α-thalassemia/mental retardation syndrome X-linked (ATRX) or death domain-associated (DAXX) protein in pancreatic neuroendocrine tumors